RHEA:53892: prenylcysteine oxidase

Enzyme classification: EC 1.8.3.5, prenylcysteine oxidase
Equation: an S-polyprenyl-L-cysteine + O2 + H2O = a polyprenal + L-cysteine + H2O2
Left side:
- an S-polyprenyl-L-cysteine: POLYMER:13676; formula C8H15NO2S(C5H8)n, charge (0)(0)n; polymer of CHEBI:137935
- O2 [dioxygen]: CHEBI:15379; formula O2, charge 0; SMILES O=O
- H2O [water]: CHEBI:15377; formula H2O, charge 0; SMILES O
Right side:
- a polyprenal: POLYMER:13675; formula C5H8O(C5H8)n, charge (0)(0)n; polymer of CHEBI:137934
- L-cysteine [L-cysteine zwitterion]: CHEBI:35235; formula C3H7NO2S, charge 0; SMILES [NH3+][C@@H](CS)C(=O)[O-]
- H2O2 [hydrogen peroxide]: CHEBI:16240; formula H2O2, charge 0; SMILES OO
Status: approved, chemically balanced.
Gene Ontology function: GO:0001735 prenylcysteine oxidase activity
Cross-references: MetaCyc RXN-18932; KEGG R07360
General form of 2 reaction(s):
- S-(2E,6E)-farnesyl-L-cysteine + O2 + H2O = (2E,6E)-farnesal + L-cysteine + H2O2 (RHEA:30231)
- [(2E,6E,10E)-geranylgeranyl]-L-cysteine + O2 + H2O = (2E,6E,10E)-geranylgeranial + L-cysteine + H2O2 (RHEA:70407)

Enzymes curated in Swiss-Prot (6 proteins, 6 organisms):
- Bos taurus (Bovine): PCYOX1, Prenylcysteine oxidase 1 (F1N2K1; physiological direction left-to-right; experimental; PMID:9287348)
- Homo sapiens (Human): PCYOX1, Prenylcysteine oxidase 1 (Q9UHG3; physiological direction left-to-right; experimental; PMID:10585463, PMID:11078725, PMID:12186880)
- Macaca fascicularis (Crab-eating macaque) (Cynomolgus monkey): PCYOX1, Prenylcysteine oxidase 1 (Q95KC9; physiological direction left-to-right; by similarity)
- Mus musculus (Mouse): Pcyox1, Prenylcysteine oxidase 1 (Q9CQF9; physiological direction left-to-right; by similarity)
- Pongo abelii (Sumatran orangutan) (Pongo pygmaeus abelii): PCYOX1, Prenylcysteine oxidase 1 (Q5R748; physiological direction left-to-right; by similarity)
- Rattus norvegicus (Rat): Pcyox1, Prenylcysteine oxidase 1 (Q99ML5; physiological direction left-to-right; by similarity)

Literature: PMID:9287348, PMID:11078725
